MNXR95323: Acyl-CoA: diacylglycerol acyltransferase (18:1(9Z))

Reaction: 1,2-Diacyl-sn-glycerol (1-hexadecanoyl,2-(11Z)-octadecenoyl, 16:0/18:1(11Z)) (MNXM145578) + (9Z)-octadecenoyl-coa (MNXM728573) = CoA (MNXM727276) + Triacylglycerol (16:0/18:1(11Z)/18:1(9Z)) (MNXM728646)
Not balanced or not checked.

The same reaction in each source database:
- BiGG ACOADAGAT16018111Z1819Z (Acyl-CoA: diacylglycerol acyltransferase (18:1(9Z))): Coenzyme A + Triacylglycerol (16:0/18:1(11Z)/18:1(9Z)) = 1,2-Diacyl-sn-glycerol (1-hexadecanoyl,2-(11Z)-octadecenoyl, 16:0/18:1(11Z)) + (9Z)-octadecenoyl-coa
